Text mining of the figure suggests these Homo sapiens genes: TAOK2, MAP2K3, SFRP4, CEBPZ, CALM1, CALM2, CALM3, KRIT1, CAMKMT, MAP3K1, MAP3K2, MAP3K3, MAP3K4, MAP3K5, MAP3K6, MAP3K7, MAP3K8, MAP3K9, MAP3K10, MAP3K11, MAP3K12, MAP3K13, MAP3K14, MAP3K15, MAP3K19, MAP3K20, MAP3K21, ARAF, BRAF, RAF1, TAOK1, TAOK3, MAP2K2

Caption: The MAPK cascade pathway is an upstream regulator of dehydrin gene expression. Under drought conditions, MAP3K-MKK3-MPK1/2/7/14 is activated by the core ABA component and regulates the expression of downstream dehydrins including RD29B and RAB18 by phosphorylating ABF TFs. In response to chilling, the MEKK1-MKK2-MPK4 cascade pathway is activated by Ca-CaM, counteracts the inhibitory effect of MAPK3/6 on ICE1, and upregulates downstream CORs. OST1 involved in the ABA signaling pathway can phosphorylate ICE1 to prevent its degradation and induce its accumulation. However, it is unclear whether ABA participates in this pathway. We use arrows and bars showing positive and negative adjustment, and solid and dashed lines indicate direct and indirect/unknown adjustment, respectively.
Paper: Plant Dehydrins: Expression, Regulatory Networks, and Protective Roles in Plants Challenged by Abiotic Stress. Zhenping Sun, et al. Int J Mol Sci. 2021 Dec;22(23):12619. PMC8657568, F4
Pathway figure: Plant Dehydrins: Expression, Regulatory Networks, and Protective Roles in Plants Challenged by Abiotic Stress
